erythro-tetrahydrobiopterin biosynthesis I in an organism that the file does not name
Subsystem of OptFlux repository model iCyc792, a genome-scale metabolic model of an organism that the file does not name. It holds 1 reaction and 1 gene.
The model file names no subsystems; reactions are grouped by the subsystem or pathway that their identifiers have in BiGG, VMH, KEGG or MetaCyc, so a group may be only a fragment of its pathway.

1. rxn11742, EC 1.1.1.153
   2 H+ + 2 NADPH + 6-Pyruvoyltetrahydropterin => 2 NADP + Tetrahydrobiopterin  (cytosol)
   Genes: PCC7424_3351